Increased, stimulation of brain serotonin 5-HT1a, 5-HT2c receptors
Key event 2308, AOP-Wiki

Level of organisation: Organ
Organ: brain
Component: process serotonin receptor activity (GO:0099589), object Surface of brain (FMA:86594), action increased
Component: process serotonin receptor signaling pathway (GO:0007210), object 5-hydroxytryptamine receptor 1A (PR:000001161), action increased
Component: process serotonin receptor signaling pathway (GO:0007210), object 5-hydroxytryptamine receptor 2C (PR:000001168), action increased
Upstream events: Increased, extracellular serotonin
Downstream events: Inhibition, Feeding
Taxa (evidence): fish (moderate), rodents (moderate)
Life stages: All life stages (moderate)
Sex: Unspecific (high)

Part of:
- Inhibition, 5-hydroxytryptamine transporter (5-HTT; SERT) leads to Inhibition, Feeding (AOP 568, as key event)

How it works:
Serotonin (5-HT) is a neurotransmitter which stimulates pathways resulting in a variety of downstream behavior effects (McDonald 2017; Ramsteijn et al. 2020). Activation of different pathways is mediated by different receptors located in different tissue types, with serotonin receptors classified into 7 families and 14 receptor subtypes (McDonald 2017; Barnes et al. 2021). Increased levels of serotonin result in increased stimulation of serotonin 5-HT1a, 5-HT2c receptors located in brain tissue. In the brain, 5-HT1a receptors have been found in the septum, thalamus, hippocampus, entorhinal cortex, interpeduncular nucleus, olfactory bulb, amygdala,
hypothalamic subnuclei, and subareas of the cortex and raphe nuclei (Barnes et al. 2021). In the brain, 5-HT2c receptors have been found in choroid plexus, the
basal ganglia, limbic system, and prefrontal cortex (Barnes et al. 2021).

How it is measured or detected:
Stimulation of brain 5-HT1a, 5-HT2c receptors have been studied by a variety of techniques including radiolabeled compounds, receptor binding, real time PCR, in situ hybridization, Western and Northern blotting, and immunohistochemistry (Barnes et al. 2021). Stimulation of brain 5-HT1a, 5-HT2c receptors by serotonin (5-HT) is often measured indirectly by use of antagonist compounds to block activation of receptors (methysergide for 5-HT1/5-HT2 in Ortega et al. 2013, 8-OH-DPAT for 5-HT1a in Perez-Maceira et al. 2014 and Perez-Maceria et al. 2016; MK212 for 5-HT2c in Perez-Maceira et al. 2014 and Perez-Maceria et al. 2016; WAY 161503 for 5-HT2c in Perez-Maceria et al. 2016; overview of compounds in Barnes et al. 2021).

Taxonomic applicability:
Life Stage: Applies to all life stages with developed brain and central nervous systems.
Sex: Applies to both males and females.
Taxonomic: Primarily studied in laboratory rodents, humans, and fish. Plausible to be applicable in a wide variety of invertebrate and vertebrate taxa due to functional conservation of serotonin pathways (Bacque-Cazenave et al. 2020).

References:
Bacque-Cazenave, J., Bharatiya, R., Barriere, G., Delbecque, J.-P., Bouguiyoud, N., Di Giovanni, G., Cattaert, D., and De Deurwaerdere, P. 2020. Serotonin in Animal Cognition and Behavior. International Journal of Molecular Sciences 21(5): 1649.
Barnes, N.M., Ahern, G.P., Becamel, C., Bockaert, J., Camilleri, M., Chaumont-Dubel, S., Claeysen, S., Cunningham, K.A., Fone, K.C., Gershon, M., Di Giovanni, G., Goodfellow, N.M., Halberstadt, A.L., Hartley, R.M., Hassaine, G., Herrick-Davis, K., Hovius, R., Lacivita, E., Lambe, E..K, Leopoldo, M., Levy, F.O., Lummis, S.C.R, Marin, P., Maroteaux, L., McCreary, A.C., Nelson, D.L., Neumaier, J.F., Newman-Tancredi, A., Nury, H., Roberts, A., Roth, B.L., Roumier, A., Sanger, G.J., Teitler, M., Sharp, T., Villalon, C.M., Vogel, H., Watts, S.W., and Hoyer, D. 2021. International Union of Basic and Clinical Pharmacology. CX. Classification of Receptors for 5-hydroxytryptamine; Pharmacology and Function. Pharmacological Reviews 73(1): 310-520.
McDonald, M.D. 2017. An AOP analysis of selective serotonin reuptake inhibitors (SSRIs) for fish. Comparative Biochemistry and Physiology, Part C-Toxicology and Pharmacology 197: 19–31.
Ortega, V.A., Lovejoy, D.A., and Bernier, N.J. 2013. Appetite-suppressing effects and interactions of centrally administered corticotropin-releasing factor, urotensin I and serotonin in rainbow trout (Oncorhynchus mykiss). Frontiers in Neuroscience 7: 196.
Perez-Maceira, J.J., Mancebo, M.J., and Aldegunde, M. 2014. The involvement of 5-HT-like receptors in the regulation of food intake in rainbow trout (Oncorhynchus mykiss). Comparative Biochemistry and Physiology, Part C-Toxicology and Pharmacology 161: 1–6.
Perez-Maceira, J.J., Otero-Rodino, C., Mancebo, M.J., Soengas, J.L., and Aldegunde, M. 2016. Food intake inhibition in rainbow trout induced by activation of serotonin 5‑HT2C receptors is associated with increases in POMC, CART and CRF mRNA abundance in hypothalamus. Comparative Biochemistry and Physiology, Part B-Biochemical Systems and Environmental Physiology 186(3): 313-321.
Ramsteijn A.S., Van de Wijer, L., Rando, J., van Luijk, J., Homberg, J.R., and Olivier, J.D.A. 2020. Perinatal selective serotonin reuptake inhibitor exposure and behavioral outcomes: A systematic review and meta-analyses of animal studies. Neuroscience and Biobehavior Reviews 114: 53–69.
NOTE: Italics symbolize edits from John Frisch January 2025.